Relations of Homo sapiens SPOUT1 in Comparative Toxicogenomics Database, through Pathway Commons
Gene-to-gene relations here were derived automatically, often by joining two papers through a shared chemical. They need not mean that one gene acts on the other.

SPOUT1 has its expression controlled by NOG [PMID 27188386].
SPOUT1 has its state changed by OGA.
SPOUT1 is affected by all-trans-retinoic acid [PMID 33167477]; aristolochic acid A [PMID 33212167]; bisphenol A [PMID 33376534]; butan-1-ol [PMID 29432896]; cadmium dichloride [PMID 26472689]; dorsomorphin [PMID 27188386]; doxorubicin [PMID 29803840]; enzyme inhibitor [PMID 23301498]; ivermectin [PMID 32959892]; ribonucleotide; valproic acid [PMID 25979313, 26272509, 27188386].